BirA regulon
Pseudomonas putida KT2440, RegPrecise 3

Biological process: Biotin biosynthesis
Effector: Biotin
Regulator family: BirA
Regulator locus tag: PP0437
Regulog: BirA - Pseudomonadaceae
Regulator type: Transcription factor
Regulation mode: repressor
Size: 6 genes in 2 operons
Method: comparative genomics reconstruction; positions are relative to the first gene's start codon

Regulated operons:
- COG1040. Site: CTGTCAACT-(15)-GGTTTACAA at 5 (score 8.6). Genes: COG1040 (PP0361): Competence protein F homolog, phosphoribosyltransferase domain; protein YhgH required for utilization of DNA as sole source of carbon and energy.
- bioB-bioF-bioH-bioC-bioD. Site: TTGTAAACC-(15)-AGTTGACAG at -127 (score 8.6). Genes: bioB (PP0362): Biotin synthase (EC 2.8.1.6); bioF (PP0363): 8-amino-7-oxononanoate synthase (EC 2.3.1.47); bioH (PP0364): hypothetical protein; bioC (PP0365): Biotin synthesis protein bioC; bioD (PP0366): Dethiobiotin synthetase (EC 6.3.3.3).
